Cdipt: innate immunity interactions
Curated in InnateDB. Organism: Mus musculus.

Complex of 3 interactors (physical association; Cdipt dna). chromatin immunoprecipitation assay, hepatoma cell line, PMID 14521963